RAF/MEK/ERK and the PI3K/AKT/mTOR signaling pathways are shown
The Molecular Pathogenesis and Clinical Implications of Hepatocellular Carcinoma. Makoto Meguro, et al. Int J Hepatol. 2011;2011:818672. PMC3235480, Figure 2

The RAF/MEK/ERK and the PI3K/AKT/mTOR signaling pathways are shown. Proangiogenic and proliferative growth factors activate the RAF/MEK/ERK pathway. The small GTPase RAS and the serine/threonine kinase RAF are the key molecular signal regulators. Intermediate signaling is regulated by MEK, which is responsible for phosphorylating and activating the final downstream signaling ERK molecules. ERK regulates cellular activity, indirect inducers of gene expression, and transcription factors in the AP-1 family such as c-JUN and c-FOS and cell cycle-related kinases. Binding of these growth factors to their receptors also activates PI3K, which subsequently produces the lipid second messenger, and in turn activates serine/threonine kinase AKT. Activated AKT also phosphorylates several cytoplasmic proteins, most notably mTOR. The activation of mTOR increases cellular proliferation, and inactivation of BAD decreases apoptosis and increases cell survival. This pathway is negatively regulated by the phosphatase and tensin homolog deleted on chromosome 10 (PTEN), which targets the lipid products of PI3K for dephosphorylation.

Candidate Homo sapiens genes, from OCR of the figure and alias matching: MTOR, PTEN, BAD
